# HOXD10
Organism: Homo sapiens
Identifier: P28358
Protein name: Homeobox protein Hox-D10

Regulation collected from pathway and interaction resources:
1. HMGB1 (High mobility group protein B1) activates HOXD10 [SIGNOR; PMID 8890171]
2. EZH2 (Histone-lysine N-methyltransferase EZH2) induces transcription of HOXD10 [IntAct; PMID 25417162]
3. POU2F1 (POU domain, class 2, transcription factor 1) induces transcription of HOXD10 [SIGNOR; PMID 25301728]
4. hsa-miR-10b-5p targets the mRNA of HOXD10 [miR2Disease, miRTarBase, miRecords; PMID 17898713, 21419107, 22293682, 22766763, 23034333, 24376640, 24573354, 26311318]
5. hsa-miR-146;hsa-miR-146a targets the mRNA of HOXD10 [miRTarBase; PMID 25010866]
6. hsa-miR-224-5p targets the mRNA of HOXD10 [miRTarBase; PMID 24219032]
7. hsa-miR-525 targets the mRNA of HOXD10 [miRTarBase; PMID 33258220]
8. Binding partners, no direction known: GMNN [HINT, HPRD; PMID 14973489, 22615398]

Intercellular roles and location: intracellular